# cytR regulon

Organism: Escherichia coli str. K-12 substr. MG1655
Source: Abasy Atlas

Repressed targets (13):
- cdd (b2143), Cdd: strong evidence
- nupC (b2393), nucleoside:H+ symporter NupC: strong evidence
- udp (b3831), Udp: strong evidence
- deoC (b4381), deoxyribose-phosphate aldolase: strong evidence
- nupG (b2964), nucleoside:H+ symporter NupG: strong evidence
- ycdZ (b1036), predicted inner membrane protein: weak evidence
- tsx (b0411), nucleoside channel; receptor of phage T6 and colicin K: strong evidence
- deoA (b4382), DeoA: strong evidence
- cytR (b3934), CytR: strong evidence
- rpoH (b3461), RNA polymerase, sigma 32 (sigma H) factor: strong evidence
- deoD (b4384), purine nucleoside phosphorylase: strong evidence
- deoB (b4383), phosphopentomutase: strong evidence
- ppiA (b3363), peptidyl-prolyl cis-trans isomerase A (rotamase A): strong evidence

Regulator gene: b3934, CytR
